MNXR174768: monosaccharide-transporting ATPase

Reaction: H(+) [side 1] + ADP [side 1] + L-gulopyranose [side 1] + phosphate [side 1] = ATP [side 1] + L-gulopyranose [side 2] + H2O [side 1]
Mass and charge balanced. Transport between compartments.
EC numbers: 3.6.3.17 (Transferred entry: 7.5.2.8)

The same reaction in each source database:
- ModelSEED rxn18448 (monosaccharide-transporting ATPase; 3.6.3.17-RXN.ce.metaexp.CPD4FS-6_CPD4FS-6; ATP phosphohydrolase (monosaccharide-importing)): H2O [inside] + ATP [inside] + L-Gulose [outside] = ADP [inside] + Phosphate [inside] + H+ [inside] + L-Gulose [inside]
